Relations of Homo sapiens RMND1 in Comparative Toxicogenomics Database, through Pathway Commons

RMND1 is affected by 2,3,7,8-tetrachlorodibenzodioxine [PMID 29704546]; Arsenic Trioxide [PMID 22521957]; CH-223191 [PMID 29704546]; Resveratrol [PMID 23557933]; all-trans-retinoic acid [PMID 33167477]; atrazine [PMID 22378314]; copper(II) sulfate [PMID 19549813]; dicrotophos [PMID 28302478]; hydrogen peroxide [PMID 18951874]; quercetin [PMID 21632981]; sodium arsenite [PMID 28595984, 34032870]; sunitinib [PMID 31533062]; temozolomide [PMID 31758290]; valproic acid [PMID 23179753, 25979313, 27188386, 29154799]; vorinostat [PMID 27188386].